Protein: KIF4A (kinesin family member 4A)
Organism: Homo sapiens
Source: PhosphoSitePlus regulatory sites
Protein type: Microtubule-binding; Motor
UniProt: O95239

Modified sites with a known effect (5):
- K460 sumoylation: TLEDQELkENVEIIC | function: molecular association, regulation | process: cell cycle regulation | protein binding: STMN1 (induced) | note: KIF4A regulates abscission, enhances binding to STMN1 identified by mass spectrometry | PMID 32591481
- T799 phosphorylation: PPKLRRRtFSLTEVR | function: molecular association, regulation; intracellular localization; enzymatic activity, induced | process: cell cycle regulation; cytoskeletal reorganization | protein binding: PRC1 (induced) | PMID 23940115; 25512391; 28992084; 31881080
- S801 phosphorylation: KLRRRTFsLTEVRGQ | function: intracellular localization | process: cell cycle regulation | PMID 28992084; 31881080
- T1161 phosphorylation: FFNPVCAtPNSKILK | function: intracellular localization | process: cell cycle regulation | note: regulates its chromosomal localization in early mitosis;  critical for the functions of Kif4A required for early mitotic progression | PMID 29771379
- S1186 phosphorylation: KKTPPAPsPFDLPEL | function: molecular association, regulation; intracellular localization | process: cell cycle regulation; chromatin organization, altered | protein binding: CNAP1 (induced); SMC2L1 (induced) | note: chromosome binding and scaffold formation | PMID 30576375
